malachite green
Mesocricetus auratus, Comparative Toxicogenomics Database, MeSH C005095

Malachite green results in decreased phosphorylation of protein:
- MAPK1, MAPK3, MAPK8 (PMID 16675904)
- CHEK2 (PMID 16085357)
- MAPK9 (PMID 15566957)

Malachite green results in increased phosphorylation of protein:
- MAPK3, MAPK8 (PMID 16297712)
- CHEK1 (PMID 16085357)
- MAPK1 (PMID 15566957)

Malachite green results in decreased expression of protein:
- CCNB1 (PMID 16085357)

Malachite green results in increased expression of protein:
- TP53 (PMID 10840942)

Interactions in context:
- malachite green results in increased expression of and affects the localization of BCL2 protein (PMID 10840942)

Effects on cell and tissue processes:
- malachite green results in increased cellular response to DNA damage stimulus, in Embryo, Mammalian (PMID 22446826)
